Reaction catalysed:
- [phosphate](n) + (2R)-3-phospho-glyceroyl phosphate = [phosphate](n+1) + (2R)-3-phosphoglycerate
Rhea reactions: [phosphate](n) + (2R)-3-phospho-glyceroyl phosphate = [phosphate](n+1) + (2R)-3-phosphoglycerate (RHEA:18665)

This is EC 2.7.4.17, 3-phosphoglyceroyl-phosphate--polyphosphate phosphotransferase.
Class: Transferases (EC 2.-.-.-) > Transferring phosphorus-containing groups (EC 2.7.-.-) > Phosphotransferases with a phosphate group as acceptor (EC 2.7.4.-)
